Validated targets of C-MYC transcriptional activation
Source: NCI Pathway Interaction Database, through Pathway Commons. Organism: Homo sapiens.
Pathway Commons derived these pairs by rule from the database's reactions. Any PMIDs belong to those reactions, and may not test the pair.

Binary relations derived from the pathway's reactions:
HUWE1 changes the state of MAX, MYC [PMID 16269333].
Each of ACTL6A, KAT5, RUVBL1, RUVBL2 controls expression of CAD [PMID 9811896, 9869632, 11673469, 12776177]; GPAM, NME1 [PMID 12776177]; HSPD1 [PMID 11511539, 12776177]; NCL [PMID 10606642, 12776177, 16269333, 17599065]; PTMA [PMID 1989881, 8196628, 12776177].
Each of CREBBP, EP300 controls expression of CCND2 [PMID 10508165, 11511535, 12776737]; EIF2S1 [PMID 8327497, 12776737]; NCL [PMID 10606642, 12776177, 16269333, 17599065]; ODC1 [PMID 8297793, 8356088, 12776737]; TERT [PMID 10022128, 16287840, 17967894].
Each of KAT2A, SUPT3H, SUPT7L, TAF10, TAF12, TAF9 controls expression of CAD [PMID 9811896, 9869632, 17967894]; CCND2 [PMID 10508165, 11511535, 12776737]; CDK4 [PMID 10688915, 17967894]; HSPD1 [PMID 11511539, 17967894]; TERT [PMID 10022128, 16287840, 17967894].
MAX controls expression of BAX [PMID 11103792]; BCAT1 [PMID 1340466, 8934531]; BIRC5 [PMID 17170079]; BMI1 [PMID 16537449]; CAD [PMID 9811896, 9869632, 11673469, 12177005, 12776177, 17967894]; CCNB1 [PMID 11522645, 12695333, 18408012]; CCND2 [PMID 10508165, 11511535, 12776737]; CDC25A [PMID 7623816, 8700224, 10454584, 17531812, 23240008]; CDCA7 [PMID 11598121]; CDK4 [PMID 10688915, 17967894]; DDX18 [PMID 8861962]; DKC1 [PMID 17822678]; E2F3 [PMID 10779353]; EIF2S1 [PMID 8327497, 12776737]; EIF4A1, EIF4G1 [PMID 18593934]; EIF4E [PMID 8327497, 18593934]; ENO1, PFKM, SLC2A1 [PMID 10823814]; FOSL1 [PMID 17643117]; GAPDH [PMID 10823814, 12695333]; GPAM, NME1 [PMID 12776177]; HMGA1 [PMID 10891489]; HSP90AA1 [PMID 14724288]; HSPA4 [PMID 1562593, 6438521]; HSPD1 [PMID 11511539, 12776177, 17967894]; ID2 [PMID 17643117, 18483244]; IREB2 [PMID 9924025]; KIR3DL1 [PMID 18987359]; LDHA [PMID 9192621]; LIN28B [PMID 19211792]; MMP9 [PMID 12816956].
MAX controls expression of MTA1 [PMID 16172399]; MTDH [PMID 17088530]; MYCT1 [PMID 11909865]; NBN [PMID 12637527]; NCL [PMID 10606642, 12776177, 16269333, 17599065]; NDUFAF2 [PMID 15774466]; NME2 [PMID 11511539]; NPM1 [PMID 11604407]; ODC1 [PMID 8297793, 8356088, 12776737]; PDCD10, SERPINI1; PEG10 [PMID 16423995]; PMAIP1 [PMID 18042711]; POLR3D [PMID 10606642, 12695333]; PRDX3 [PMID 12011429]; PTMA [PMID 1989881, 8196628, 12776177]; RCC1 [PMID 9178906]; RIOX2 [PMID 12091391]; RPL11 [PMID 17599065]; SHMT1 [PMID 12138190]; SNAI1 [PMID 18978814]; TAF4B [PMID 19020761]; TERT [PMID 10022128, 16287840, 16765199, 17967894]; TFRC [PMID 16508012]; TK1 [PMID 9212167]; TP53 [PMID 8494784]; UBTF [PMID 15282543].
MYC controls expression of BAX [PMID 11103792, 15034932]; BCAT1 [PMID 1340466, 8934531]; BIRC5 [PMID 17170079]; BMI1 [PMID 16537449]; CAD [PMID 9811896, 9869632, 11673469, 12177005, 12776177, 17967894]; CCNB1 [PMID 11522645, 12695333, 18408012]; CCND2 [PMID 10508165, 11511535, 12776737]; CDC25A [PMID 7623816, 8700224, 10454584, 17531812, 23240008]; CDCA7 [PMID 11598121]; CDK4 [PMID 10688915, 17967894]; DDX18 [PMID 8861962]; DKC1 [PMID 17822678]; E2F3 [PMID 10779353]; EIF2S1 [PMID 8327497, 12776737]; EIF4A1, EIF4G1 [PMID 18593934]; EIF4E [PMID 8327497, 18593934]; ENO1, PFKM, SLC2A1 [PMID 10823814]; FOSL1 [PMID 17643117]; GAPDH [PMID 10823814, 12695333]; GPAM, NME1 [PMID 12776177]; HMGA1 [PMID 10891489]; HSP90AA1 [PMID 14724288]; HSPA4 [PMID 1562593, 6438521]; HSPD1 [PMID 11511539, 12776177, 17967894]; ID2 [PMID 17643117, 18483244]; IREB2 [PMID 9924025]; KIR3DL1 [PMID 18987359]; LDHA [PMID 9192621]; LIN28B [PMID 19211792]; MMP9 [PMID 12816956].
MYC controls expression of MTA1 [PMID 16172399]; MTDH [PMID 17088530]; MYCT1 [PMID 11909865]; NBN [PMID 12637527]; NCL [PMID 10606642, 12776177, 16269333, 17599065]; NDUFAF2 [PMID 15774466]; NME2 [PMID 11511539]; NPM1 [PMID 11604407]; ODC1 [PMID 8297793, 8356088, 12776737]; PDCD10, SERPINI1; PEG10 [PMID 16423995]; PMAIP1 [PMID 18042711, 18641367]; POLR3D [PMID 10606642, 12695333]; PRDX3 [PMID 12011429]; PTMA [PMID 1989881, 8196628, 12776177]; RCC1 [PMID 9178906]; RIOX2 [PMID 12091391]; RPL11 [PMID 17599065]; SHMT1 [PMID 12138190]; SNAI1 [PMID 18978814]; TAF4B [PMID 19020761]; TERT [PMID 10022128, 10637317, 12151407, 16287840, 16785237, 17967894 and 2 more]; TFRC [PMID 16508012]; TK1 [PMID 9212167]; TP53 [PMID 8494784, 15034932, 24444383]; UBTF [PMID 15282543].
PIM1 controls expression of FOSL1, ID2 [PMID 17643117].
RPL11 controls expression of NCL [PMID 10606642, 12776177, 16269333, 17599065].
Each of SMAD3, SMAD4 controls expression of SNAI1 [PMID 18978814].
TRRAP controls expression of CAD [PMID 9811896, 9869632, 11673469, 12776177, 17967894]; CCND2 [PMID 10508165, 11511535, 12776737]; CDK4 [PMID 10688915, 17967894]; GPAM, NME1 [PMID 12776177]; HSPD1 [PMID 11511539, 12776177, 17967894]; NCL [PMID 10606642, 12776177, 16269333, 17599065]; PTMA [PMID 1989881, 8196628, 12776177]; TERT [PMID 10022128, 16287840, 17967894].
Found in complexes with one another: KAT2A, MAX, MYC, SUPT3H, SUPT7L, TAF10, TAF12, TAF9, TRRAP [PMID 2247058, 7729427, 8224841, 8425218, 8663456, 8858156 and 51 more].
Found in complexes with one another: ACTL6A, KAT5, MAX, MYC, RUVBL1, RUVBL2, TRRAP [PMID 10882073, 10966108, 11509179, 11839798, 12963728, 14615539 and 21 more].
Found in complexes with one another: CREBBP, MAX, MYC.
Found in complexes with one another: EP300, MAX, MYC.
Found in complexes with one another: MAX, MYC, PIM1.
Found in complexes with one another: MAX, MYC, RPL11.
Found in complexes with one another: SMAD3, SMAD4 [PMID 9732876, 10220381, 10575014, 10942775, 11432852, 11752591 and 11 more].

Genes (80): ACTL6A, BAX, BCAT1, BIRC5, BMI1, CAD, CCNB1, CCND2, CDC25A, CDCA7, CDK4, CREBBP, DDX18, DKC1, E2F3, EIF2S1, EIF4A1, EIF4E, EIF4G1, ENO1, EP300, FOSL1, GAPDH, GPAM, HMGA1, HSP90AA1, HSPA4, HSPD1, HUWE1, ID2, IREB2, KAT2A, KAT5, KIR3DL1, LDHA, LIN28B, MAX, MMP9, MTA1, MTDH, MYC, MYCT1, NBN, NCL, NDUFAF2, NME1, NME2, NPM1, ODC1, PDCD10, PEG10, PFKM, PIM1, PMAIP1, POLR3D, PRDX3, PTMA, RCC1, RIOX2, RPL11, RUVBL1, RUVBL2, SERPINI1, SHMT1, SLC2A1, SMAD3, SMAD4, SNAI1, SUPT3H, SUPT7L, TAF10, TAF12, TAF4B, TAF9, TERT, TFRC, TK1, TP53, TRRAP, UBTF